MNXR150672: taxoid 7beta-hydroxylase

Reaction: 7beta-hydroxytaxusin + an oxidized flavin + H2O = taxusin + a reduced flavin + O2
Not balanced or not checked.
EC numbers: 1.14.14.182 (taxoid 7beta-hydroxylase)

The same reaction in each source database:
- MetaCyc RXN-12885: taxusin + dioxygen + a reduced [NADPH-hemoprotein reductase] => 7beta-hydroxytaxusin + an oxidized [NADPH-hemoprotein reductase] + H2O
